Relations of Homo sapiens SLC30A6 in Comparative Toxicogenomics Database, through Pathway Commons
Gene-to-gene relations here were derived automatically, often by joining two papers through a shared chemical. They need not mean that one gene acts on the other.

SLC30A6 has its state changed by AQP7 [PMID 11972053, 32406909]; AQP9 [PMID 11972053, 19341753, 32406909]; AS3MT [PMID 28537708, 32406909]; CTSL [PMID 23968587, 32406909]; GSTO1 [PMID 16930657, 32406909]; PNP [PMID 12928150, 19248796, 32406909]; SLCO1B1 [PMID 16479312, 32406909].
SLC30A6 is affected by Arsenic [PMID 25304211]; Lactic Acid [PMID 30851411]; N(alpha)-methyl-L-tryptophan [PMID 31054353]; N,N,N',N'-tetrakis(2-pyridylmethyl)ethylenediamine [PMID 19720134]; Zinc deficiency [PMID 19720134]; acrolein [PMID 32699268]; alpha-pinene [PMID 32699268]; arsenite(3-) [PMID 32406909]; benzo[a]pyrene diol epoxide I [PMID 19150397]; bisphenol A [PMID 33376534]; calcitriol [PMID 20089671]; cyclosporin A [PMID 20106945, 25562108]; dicrotophos [PMID 28302478]; iron dichloride [PMID 35984750]; lead(0) [PMID 28903495]; nickel atom [PMID 25583101]; ochratoxin A [PMID 19720134]; ozone [PMID 32699268]; paracetamol [PMID 21420995, 22230336]; testosterone [PMID 33359661]; valproic acid [PMID 23179753]; volatile organic compound [PMID 32699268].
SLC30A6 is in a complex with G3BP1.